HYR1 (SGD:S000001476)
Organism: Saccharomyces cerevisiae S288C
Type: Gene Ontology causal activity model

Annotated activities:
- HYR1 has glutathione peroxidase activity [mutant phenotype: PMID 10480913]
- HYR1 acts in cellular response to oxidative stress [mutant phenotype: PMID 11445588]
- HYR1 has phospholipid-hydroperoxide glutathione peroxidase activity [mutant phenotype: PMID 11445588]
Other statements:
- HYR1 (located in cytosol) [high throughput direct assay: PMID 26928762]
- HYR1 (located in mitochondrial intermembrane space) [direct assay: PMID 22984289]
- HYR1 (located in mitochondrion) [high throughput direct assay: PMID 24769239]
- HYR1 (located in peroxisomal matrix) [direct assay: PMID 22659048]